FR 900098 (cpd17928) in ModelSEED biochemistry

formula C5H11NO5P, charge -1; SMILES CC(=O)N(O)CCCP(=O)([O-])O; InChIKey PKMNDDZSIHLLLI-UHFFFAOYSA-M

Synonyms: (3-(Acetylhydroxyamino)propyl)phosphonic acid; (3-(acetylhydroxyamino)propyl)phosphonic acid; 3-(N-acetyl-N-hydroxy)aminopropylphosphonate; 3-(N-acetyl-N-hydroxy)aminopropylphosphonic acid; 3-[acetyl(hydroxy)amino]propylphosphonic acid; 3-[ethanoyl(hydroxy)amino]propylphosphonic acid; 66508-32-5; AC1L4QVF

KEGG C17942; MetaCyc CPD-15961

Formed in:
- H2O + CMP-5'-3-(N-acetyl-N-hydroxy)aminopropylphosphonate => CMP + H+ + FR 900098 (rxn42681)
Consumed in:
- FR 900098 => 2-Oxo-4-phosphonobutanoate (rxn15837)
- O2 + 2-Oxoglutarate + FR 900098 => CO2 + Succinate + (R)-(3-(acetylhydroxyamino)-2-hydroxypropyl)phosphonate (rxn42372)